# PUR regulon

Organism: Shewanella denitrificans OS217
Source: RegPrecise 3
Regulator type: Transcription factor
Size: 4 genes in 2 operons
Method: comparative genomics reconstruction; positions are relative to the first gene's start codon

Regulated operons:
- guaB-guaA. Site: TATAATCTCGCCGCAATATT at -57 (score 4.3). Genes: guaB (Sden_1269): Inosine-5'-monophosphate dehydrogenase (EC 1.1.1.205); guaA (Sden_1270): GMP synthase [glutamine-hydrolyzing] (EC 6.3.5.2).
- purM-purN. Site: TAGAATGCCGCCGCATAAAA at -51 (score 5.8). Genes: purM (Sden_2094): Phosphoribosylformylglycinamidine cyclo-ligase (EC 6.3.3.1); purN (Sden_2095): Phosphoribosylglycinamide formyltransferase (EC 2.1.2.2).

Biological process: Purine metabolism
Regulator family: [Other]
Regulog: PUR - Shewanellaceae
